Organism: Homo sapiens
Assembly: Heterotetramer

Components:
1. SLC9A1 (Sodium/hydrogen exchanger 1, UniProt P19634), 2 copies
2. TESC (Calcineurin B homologous protein 3, UniProt Q96BS2), 2 copies

Rhea reactions: RHEA:29419
Evidence: physical interaction evidence used in manual assertion (ECO:0000353); intact:EBI-21222819
References: PMID 23506868, PMID 30287853

Complex: Sodium/proton exchanger complex, NHE1-CHP3 variant
Complex Portal accession: CPX-26464

Electroneutral ATP-dependent, secondary active transporter present in the basolateral plasma membrane of polarized epithelia where it mediates the exchange of extracellular Na+ for intracellular H+ thus maintaining a neutral intracellular pH and cell volume.

Properties: The SLC9A1 molecules form a symmetrical dimer, linking via a region of their transmembrane domains. The two CHP3 molecules reside at opposite ends of the NHE1 dimer. When transitioning between on outward and inward state, the SLC9A1 dimerization domain remains fixed in position while the core domain undergoes up and down movement across the membrane.

Gene Ontology: basolateral plasma membrane (GO:0016323); cation-transporting ATPase complex (GO:0090533); sodium:proton antiporter activity (GO:0015385); intracellular sodium ion homeostasis (GO:0006883); regulation of intracellular pH (GO:0051453)